iECs_1301: Transport Outer Membrane Porin
Organism: Escherichia coli O157:H7 str. Sakai
19 reactions and 5 genes.

1. Deoxyribose transport via diffusion extracellular to periplasm (DRIBtex)
   Deoxyribose [extracellular space] ⇌ Deoxyribose [periplasm]
   Genes: ECs0268 or ompN or ECs3104

2. Salmochelin SX via diffusion extracellular to periplasm (SALCHSXtex)
   Salmochelin-SX [extracellular space] ⇌ Salmochelin-SX [periplasm]
   Genes: ECs0268 or ompN or ECs3104

3. 3 Phospho D glycerate transport via diffusion extracellular to periplasm (3PGtex)
   3-Phospho-D-glycerate [extracellular space] ⇌ 3-Phospho-D-glycerate [periplasm]
   Genes: ECs0268 or ompN or ECs3104

4. Cisaconitat transport via diffusion extracellular to periplasm (ACONCtex)
   Cis-Aconitate [extracellular space] ⇌ Cis-Aconitate [periplasm]
   Genes: ECs0268 or ompN or ECs3104

5. Citrate transport via diffusion extracellular to periplasm (ICITtex)
   Isocitrate [extracellular space] ⇌ Isocitrate [periplasm]
   Genes: ECs0268 or ompN or ECs3104

6. Cellobiose transport transport via diffusion extracellular to periplasm (CLBtex)
   Cellobiose [extracellular space] ⇌ Cellobiose [periplasm]
   Genes: ECs0268 or ECs1012 or ompN or ECs3104

7. Raffinose transport transport via diffusion extracellular to periplasm (RAFFtex)
   Raffinose [extracellular space] ⇌ Raffinose [periplasm]
   Genes: ECs0268 or ECs1012 or ompN or ECs3104

8. 3 hydroxyphenylacetic acid transport via diffusion extracellular to periplasm (3hoxpactex)
   3 Hydroxyphenylacetic acid [extracellular space] ⇌ 3 Hydroxyphenylacetic acid [periplasm]
   Genes: ECs0268 or ECs1012 or ompN or ECs3104

9. Aminoimidazole riboside transport via diffusion extracellular to periplasm (AIRStex)
   Aminoimidazole-riboside [extracellular space] ⇌ Aminoimidazole-riboside [periplasm]
   Genes: ECs0268 or ompN or ECs3104

10. L cystine transport via diffusion extracellular to periplasm (CYSItex)
   L Cystine [extracellular space] ⇌ L Cystine [periplasm]
   Genes: ECs0268 or ompN or ECs3104

11. D Galactosamine transport transport via diffusion extracellular to periplasm (GALAMtex)
   D Galactosamine [extracellular space] ⇌ D Galactosamine [periplasm]
   Genes: ECs0268 or ECs1012 or ompN or ECs3104

12. Salicin transport transport via diffusion extracellular to periplasm (SALCNtex)
   Salicin [extracellular space] ⇌ Salicin [periplasm]
   Genes: ECs0268 or ECs1012 or ompN or ECs3104

13. Sucrose transport via permease (SUCtpp)
   Sucrose [periplasm] → Sucrose [cytosol]
   Genes: ECs3241

14. Oxaloacetate transport via diffusion extracellular to periplasm (OAAtex), EC 5.3.2.2
   Oxaloacetate [extracellular space] ⇌ Oxaloacetate [periplasm]
   Genes: ompN or ECs0268 or ECs3104

15. Tetrathionate transport via diffusion extracellular to periplasm (TETtex)
   Tetrathionate [extracellular space] ⇌ Tetrathionate [periplasm]
   Genes: ECs0268 or ompN or ECs3104

16. D Tagatose transport via diffusion extracellular to periplasm (TAGtex)
   D-Tagatose [extracellular space] ⇌ D-Tagatose [periplasm]
   Genes: ECs0268 or ompN or ECs3104

17. D Glycerate 2 phosphate transport via diffusion extracellular to periplasm (2PGtex)
   D-Glycerate 2-phosphate [extracellular space] ⇌ D-Glycerate 2-phosphate [periplasm]
   Genes: ECs0268 or ompN or ECs3104

18. AEP transport via diffusion extracellular to periplasm (AEPtex)
   2-Aminoethylphosphonate [extracellular space] ⇌ 2-Aminoethylphosphonate [periplasm]
   Genes: ECs0268 or ompN or ECs3104

19. Formamide transport via diffusion extracellular to periplasm (FOAMtex)
   Formamide [extracellular space] ⇌ Formamide [periplasm]
   Genes: ECs0268 or ompN or ECs3104

Genes: ECs0268, ompN, ECs3104, ECs1012, ECs3241